EDNRA
Type: protein
Organism: Homo sapiens
Identifier: P25101
Protein name: Endothelin-1 receptor

Curated causal relations that act on it:
EDN1 (Endothelin-1) up-regulates EDNRA by binding.
  Evidence (PMID 16597412; Homo sapiens): Endothelin-1 (et-1) and angiotensin ii (angii), two potent vasoactive peptides involved in the regulation of cardiovascular homeostasis, also induce mitogenic and pro-angiogenic responses in vitro and in vivo. Both peptides are produced by cleavage of inactive precursors by metalloproteases (endothelin-converting enzyme and angiotensin-converting enzyme, respectively) and activate two subtypes of membrane receptors (eta-r and etb-r for et-1, at1r and at2r for angii) that all belong to the superfamily of g-protein coupled receptors.

Endothelin-1 (small molecule) up-regulates the activity of EDNRA by chemical activation.
  Evidence (PMID 31160049; Homo sapiens, HEK-293A cell; Ligand-GPCR dataset): Here we systematically quantified ligand-induced interactions between 148 GPCRs and all 11 unique G alpha subunit C-termini. For each receptor, we probed chimeric G alpha subunit activation via a transforming growth factor-alpha (TGF alpha) shedding response in HEK293 cells lacking endogenous Gq/11- and G12/13- signaling.   We defined positive coupling if any member of the subfamily scored LogRAi ≥ -1 and negative coupling if all of the members scored LogRAi < -1 (Figure 3A-B). ROC analysis gives AUC = 0.78 (Figure S4A) when considering high-confidence known coupling data and suggested a threshold of LogRAi ≥ -1.0 for defining true couplings.   The score associated to this interaction has a LogRAi ≥ -1.0.

N-(3-methoxy-5-methyl-2-pyrazinyl)-2-[4-(1,3,4-oxadiazol-2-yl)phenyl]-3-pyridinesulfonamide (chemical) down-regulates EDNRA by chemical inhibition.
  Evidence (Other; Homo sapiens; Selleck)

sitaxentan (chemical) down-regulates the activity of EDNRA by chemical inhibition.
  Evidence (PMID 9171878; in vitro): Discovery of TBC11251, a potent, long acting, orally active endothelin receptor-A selective antagonist.The optimal compound discovered during these studies, 15q (TBC11251), binds competitively to human ETA receptors with a Ki of 0.43 +/- 0.03 nM and an IC50 of 1.4 nM (IC50 for ETB = 9800 nM). This compound inhibits ET-1-induced stimulation of phosphoinositide turnover with a Ki of 0.686 nM and a pA2 of 8.0.

hsa-miR-30a-3p (microRNA) represses the expression of EDNRA by post transcriptional regulation.
  Evidence (PMID 26675258; Homo sapiens, epithelial ovarian cancer cell): Altogether, these findings demonstrate that miR-30a functionally binds the ETAR 3′UTR, thereby inhibiting ETAR expression and cell proliferation.

miRNA-30a-5p (microRNA) destabilizes EDNRA by post transcriptional regulation.
  Evidence (PMID 26675258; Homo sapiens, OV-2008 cell): MiR-30a was found to specifically bind to the 3'UTR of ETAR mRNA, indicating that ETAR is a direct target of miR-30a.